O-acetylhomoserine/O-acetylserine sulfhydrylase
KEGG ortholog K17069
Symbol: MET17
EC: 2.5.1.49, 2.5.1.47

Reactions catalysed
* O-Acetyl-L-serine + Hydrogen sulfide <=> L-Cysteine + Acetate (R00897)
* O-Acetyl-L-serine + Thiosulfate + Thioredoxin + H+ <=> L-Cysteine + Sulfite + Thioredoxin disulfide + Acetate (R04859)

Pathways
* Cysteine and methionine metabolism (map00270)
* Sulfur metabolism (map00920)
* Metabolic pathways (map01100)
* Biosynthesis of secondary metabolites (map01110)
* Microbial metabolism in diverse environments (map01120)
* Carbon metabolism (map01200)
* Biosynthesis of amino acids (map01230)
* Sulfur cycle (map01320)

Modules
* Cysteine biosynthesis, serine => cysteine (M00021)

Functional classification
* Enzymes > 2. Transferases > 2.5  Transferring alkyl or aryl groups, other than methyl groups > 2.5.1  Transferring alkyl or aryl groups, other than methyl groups (only sub-subclass identified to date) > 2.5.1.47  cysteine synthase
* Enzymes > 2. Transferases > 2.5  Transferring alkyl or aryl groups, other than methyl groups > 2.5.1  Transferring alkyl or aryl groups, other than methyl groups (only sub-subclass identified to date) > 2.5.1.49  O-acetylhomoserine aminocarboxypropyltransferase

Genes in model organisms
* Saccharomyces cerevisiae (budding yeast): MET17
* Schizosaccharomyces pombe (fission yeast): met17

Cross-references
* COG: COG2873
* GO: 0019282 0004124

References
* Brzywczy J et al. Sulphur amino acid synthesis in Schizosaccharomyces pombe represents a specific variant of sulphur metabolism in fungi. Yeast 19:29-35 (2002) doi:10.1002/yea.798
* Yamagata S. O-Acetylserine and O-acetylhomoserine sulfhydrylase of yeast. Subunit structure. J Biochem 80:787-97 (1976) PMID:795807
* Yamagata S and Takeshima K. O-Acetylserine and O-acetylhomoserine sulfhydrylase of yeast. Further purification and characterization as a pyridoxal enzyme. J Biochem 80:777-85 (1976) PMID:795806
